MNXR101409: mycobactin synthesis

Reaction: (R)-3-hydroxybutanoate (MNXM1104965) + (9Z)-octadecenoyl-CoA (MNXM1364155) + 2 L-lysine (MNXM1364268) + ATP (MNXM3) + salicylate (MNXM730078) + 2 O2 (MNXM735438) + L-serine (MNXM737787) = CO2 (MNXM13) + ADP (MNXM40333) + a mycobactin (MNXM62700) + CoA (MNXM727276) + phosphate (MNXM9) + 5 H2O (WATER)
Not balanced or not checked.

The same reaction in each source database:
- BiGG MCBTS2: ADP C10H12N5O10P2 + CO2 CO2 + Coenzyme A + 5 H2O H2O + Phosphate + Mycobactin T = ATP C10H12N5O13P3 + H+ + 2 L-Lysine + 2 O2 O2 + Octadecenoyl-CoA (n-C18:1CoA) + L-Serine + Salicylate + (R)-3-Hydroxybutanoate
- ModelSEED rxn10730 (mycobactin synthesis; MCBTS2): ATP + 2 O2 + 2 L-Lysine + L-Serine + SALC + (R)-3-Hydroxybutanoate + Octadecenoyl-CoA = 5 H2O + ADP + Phosphate + CoA + CO2 + 2 H+ + mycobactin T
